Mitochondria in Interplay between NGF/TRKA, miR-145 and Possible Therapeutic Strategies for Epithelial Ovarian Cancer
Role of Mitochondria in Interplay between NGF/TRKA, miR-145 and Possible Therapeutic Strategies for Epithelial Ovarian Cancer. Daniela B. Vera, et al. Life (Basel). 2022 Jan;12(1):8. PMC8779980, F2

Possible interplay between mitochondria and regulation of NGF/TRKA and miR-145. Epithelial ovarian cancer cells are intrinsically resistant to cell death. Through its interaction with the TRKA receptor, NGF decreases transcription of miR-145 levels, causing an increase in oncogenic proteins involved in processes such as proliferation, migration, and angiogenesis. Additionally, NGF induces a decrease of transcriptional activity and cellular levels of miR-145, with an increase of the Bcl-2, expression of which leads to the inhibition of the intrinsic apoptotic pathway and the survival of the EOC cell.

Automatic matches of the figure's words to Mus musculus gene names (unchecked): Bax, Ngf, Mp
